Organism: Parastagonospora nodorum (strain SN15 / ATCC MYA-4574 / FGSC 10173) (Glume blotch fungus) (Phaeosphaeria nodorum)

Member: Mellein synthase, gene MLNS, UniProt A0A0A0RM07, EC 2.3.1.-
  Function: Polyketide synthase that produces (R)-mellein, a secondary metabolite that inhibits the germination of wheat (Triticum aestivum) and barrel medic (Medicago truncatula) seeds (PubMed:25326302). Condensates 1 acetate starter unit and 4 extender malonate units (PubMed:25326302). The nascent pentaketide intermediate then undergoes an aldol cyclization and is aromatized via dehydration (PubMed:25326302). The (R)-O-methylmellein isolated from P.nodorum is most likely to be derived from (R)-mellein via an additional methylation at the hydroxyl group. Interestingly, no O-methyltransferase gene is encoded in the vicinity of MLNS on the chromosome. Thus, the O-methylation is likely to be catalyzed by an endogenous O-methyltransferase encoded elsewhere in the genome of P.nodorum (PubMed:25326302).
  Evidence for the pathway: experimental (PMID:25326302)
Member: Non-reducing polyketide synthase elcA, gene elcA, UniProt Q0UI00, EC 2.3.1.-
  6 malonyl-CoA + acetyl-CoA + 6 H(+) => nor-toralactone + 6 CO2 + 7 CoA + 2 H2O [RHEA:62892] PMID:28251756
  Evidence for the pathway: experimental (PMID:28251756, PMID:30809363)
Member: Dual O-methyltransferase/FAD-dependent monooxygenase elcB, gene elcB, UniProt Q0UI02, EC 2.1.1.-, 1.-.-.-
  nor-toralactone + S-adenosyl-L-methionine => toralactone + S-adenosyl-L-homocysteine + H(+) [RHEA:62908] PMID:30809363
  toralactone + NADH + O2 + H(+) => 1-(3,4,5-trihydroxy-7-methoxynaphthalen-2-yl)propan-2-one + CO2 + NAD(+) [RHEA:62912] PMID:30809363
  Function: Dual O-methyltransferase/FAD-dependent monooxygenase; part of the gene cluster that mediates the biosynthesis of elsinochrome C, a perelyenequinone phytotoxin structurally similar to cercosporin (PubMed:28251756, PubMed:30809363). The first step of elsinochrome C biosynthesis is performed by the polyketide synthase elcA which catalyzes the formation of nor-toralactone (PubMed:28251756, PubMed:30809363). The starter unit acyltransferase (SAT) domain of elcA initiates polyketide extension by the selective utilization of acetyl-CoA, which is elongated to the heptaketide in the beta-ketoacyl synthase (KS) domain by successive condensations with six malonyl units introduced by the malonyl acyltransferase (MAT) domain (By similarity). The product template (PT) domain catalyzes C4-C9 and C2-C11 aldol cyclizations and dehydrations to a trihydroxynaphthalene, which is thought to be delivered to the thioesterase (TE) domain for product release (By similarity). The bifunctional enzyme elcB then methylates nor-toralactone to toralactone before conducting an unusual oxidative aromatic ring opening (PubMed:28251756, PubMed:30809363). The next step in perylenequinone biosynthesis is an O-methylation at the nascent OH-6 of the elcB product performed by the O-methyltransferase elcD (PubMed:30809363). The oxidative coupling of the two monomeric naphthol units in perylenequinone biosynthesis is catalyzed by the FAD-dependent monooxygenase elcE and the multicopper oxidase elcG (PubMed:30809363). ElcG might catalyze the first intermolecular coupling in a regio- and stereo-selective manner via a phenol radical coupling mechanism and the elcE could forge the second C-C bond intramolecularly via a hydride transfer mechanism (PubMed:30809363). The fasciclin domain-containing protein elcF might also play a role duting this step (Probable). The last piece of the puzzle in the biosynthesis of elsinochrome C is the additional annulation by enolate coupling to afford the dihydrobenzo(ghi)perylenequinone system, catalyzed by the FAD-dependent monooxygenase elcH (PubMed:30809363).
  Evidence for the pathway: experimental (PMID:28251756, PMID:30809363)
Member: O-methyltransferase elcB, gene elcD, UniProt Q0UI04, EC 2.1.1.-
  Function: O-methyltransferase; part of the gene cluster that mediates the biosynthesis of elsinochrome C, a perelyenequinone phytotoxin structurally similar to cercosporin (PubMed:28251756, PubMed:30809363). The first step of elsinochrome C biosynthesis is performed by the polyketide synthase elcA which catalyzes the formation of nor-toralactone (PubMed:28251756, PubMed:30809363). The starter unit acyltransferase (SAT) domain of elcA initiates polyketide extension by the selective utilization of acetyl-CoA, which is elongated to the heptaketide in the beta-ketoacyl synthase (KS) domain by successive condensations with six malonyl units introduced by the malonyl acyltransferase (MAT) domain (By similarity). The product template (PT) domain catalyzes C4-C9 and C2-C11 aldol cyclizations and dehydrations to a trihydroxynaphthalene, which is thought to be delivered to the thioesterase (TE) domain for product release (By similarity). The bifunctional enzyme elcB then methylates nor-toralactone to toralactone before conducting an unusual oxidative aromatic ring opening (PubMed:28251756, PubMed:30809363). The next step in perylenequinone biosynthesis is an O-methylation at the nascent OH-6 of the elcB product performed by the O-methyltransferase elcD (PubMed:30809363). The oxidative coupling of the two monomeric naphthol units in perylenequinone biosynthesis is catalyzed by the FAD-dependent monooxygenase elcE and the multicopper oxidase elcG (PubMed:30809363). ElcG might catalyze the first intermolecular coupling in a regio- and stereo-selective manner via a phenol radical coupling mechanism and the elcE could forge the second C-C bond intramolecularly via a hydride transfer mechanism (PubMed:30809363). The fasciclin domain-containing protein elcF might also play a role duting this step (Probable). The last piece of the puzzle in the biosynthesis of elsinochrome C is the additional annulation by enolate coupling to afford the dihydrobenzo(ghi)perylenequinone system, catalyzed by the FAD-dependent monooxygenase elcH (PubMed:30809363).
  Evidence for the pathway: experimental (PMID:28251756, PMID:30809363)
Member: FAD-dependent monooxygenase elcE, gene elcE, UniProt Q0UI06, EC 1.-.-.-
  Function: FAD-dependent monooxygenase; part of the gene cluster that mediates the biosynthesis of elsinochrome C, a perelyenequinone phytotoxin structurally similar to cercosporin (PubMed:28251756, PubMed:30809363). The first step of elsinochrome C biosynthesis is performed by the polyketide synthase elcA which catalyzes the formation of nor-toralactone (PubMed:28251756, PubMed:30809363). The starter unit acyltransferase (SAT) domain of elcA initiates polyketide extension by the selective utilization of acetyl-CoA, which is elongated to the heptaketide in the beta-ketoacyl synthase (KS) domain by successive condensations with six malonyl units introduced by the malonyl acyltransferase (MAT) domain (By similarity). The product template (PT) domain catalyzes C4-C9 and C2-C11 aldol cyclizations and dehydrations to a trihydroxynaphthalene, which is thought to be delivered to the thioesterase (TE) domain for product release (By similarity). The bifunctional enzyme elcB then methylates nor-toralactone to toralactone before conducting an unusual oxidative aromatic ring opening (PubMed:28251756, PubMed:30809363). The next step in perylenequinone biosynthesis is an O-methylation at the nascent OH-6 of the elcB product performed by the O-methyltransferase elcD (PubMed:30809363). The oxidative coupling of the two monomeric naphthol units in perylenequinone biosynthesis is catalyzed by the FAD-dependent monooxygenase elcE and the multicopper oxidase elcG (PubMed:30809363). ElcG might catalyze the first intermolecular coupling in a regio- and stereo-selective manner via a phenol radical coupling mechanism and the elcE could forge the second C-C bond intramolecularly via a hydride transfer mechanism (PubMed:30809363). The fasciclin domain-containing protein elcF might also play a role duting this step (Probable). The last piece of the puzzle in the biosynthesis of elsinochrome C is the additional annulation by enolate coupling to afford the dihydrobenzo(ghi)perylenequinone system, catalyzed by the FAD-dependent monooxygenase elcH (PubMed:30809363).
  Evidence for the pathway: experimental (PMID:28251756, PMID:30809363)
Member: Fasciclin-like arabinogalactan protein elcF, gene elcF, UniProt Q0UHZ9
  Function: Fasciclin-like arabinogalactan protein; part of the gene cluster that mediates the biosynthesis of elsinochrome C, a perelyenequinone phytotoxin structurally similar to cercosporin (PubMed:28251756, PubMed:30809363). The first step of elsinochrome C biosynthesis is performed by the polyketide synthase elcA which catalyzes the formation of nor-toralactone (PubMed:28251756, PubMed:30809363). The starter unit acyltransferase (SAT) domain of elcA initiates polyketide extension by the selective utilization of acetyl-CoA, which is elongated to the heptaketide in the beta-ketoacyl synthase (KS) domain by successive condensations with six malonyl units introduced by the malonyl acyltransferase (MAT) domain (By similarity). The product template (PT) domain catalyzes C4-C9 and C2-C11 aldol cyclizations and dehydrations to a trihydroxynaphthalene, which is thought to be delivered to the thioesterase (TE) domain for product release (By similarity). The bifunctional enzyme elcB then methylates nor-toralactone to toralactone before conducting an unusual oxidative aromatic ring opening (PubMed:28251756, PubMed:30809363). The next step in perylenequinone biosynthesis is an O-methylation at the nascent OH-6 of the elcB product performed by the O-methyltransferase elcD (PubMed:30809363). The oxidative coupling of the two monomeric naphthol units in perylenequinone biosynthesis is catalyzed by the FAD-dependent monooxygenase elcE and the multicopper oxidase elcG (PubMed:30809363). ElcG might catalyze the first intermolecular coupling in a regio- and stereo-selective manner via a phenol radical coupling mechanism and the elcE could forge the second C-C bond intramolecularly via a hydride transfer mechanism (PubMed:30809363). The fasciclin domain-containing protein elcF might also play a role duting this step (Probable). The last piece of the puzzle in the biosynthesis of elsinochrome C is the additional annulation by enolate coupling to afford the dihydrobenzo(ghi)perylenequinone system, catalyzed by the FAD-dependent monooxygenase elcH (PubMed:30809363).
  Evidence for the pathway: experimental (PMID:28251756, PMID:30809363)
Member: Multicopper oxidase elcG, gene elcG, UniProt Q0UHZ8, EC 1.-.-.-
  Function: Multicopper oxidase; part of the gene cluster that mediates the biosynthesis of elsinochrome C, a perelyenequinone phytotoxin structurally similar to cercosporin (PubMed:28251756, PubMed:30809363). The first step of elsinochrome C biosynthesis is performed by the polyketide synthase elcA which catalyzes the formation of nor-toralactone (PubMed:28251756, PubMed:30809363). The starter unit acyltransferase (SAT) domain of elcA initiates polyketide extension by the selective utilization of acetyl-CoA, which is elongated to the heptaketide in the beta-ketoacyl synthase (KS) domain by successive condensations with six malonyl units introduced by the malonyl acyltransferase (MAT) domain (By similarity). The product template (PT) domain catalyzes C4-C9 and C2-C11 aldol cyclizations and dehydrations to a trihydroxynaphthalene, which is thought to be delivered to the thioesterase (TE) domain for product release (By similarity). The bifunctional enzyme elcB then methylates nor-toralactone to toralactone before conducting an unusual oxidative aromatic ring opening (PubMed:28251756, PubMed:30809363). The next step in perylenequinone biosynthesis is an O-methylation at the nascent OH-6 of the elcB product performed by the O-methyltransferase elcD (PubMed:30809363). The oxidative coupling of the two monomeric naphthol units in perylenequinone biosynthesis is catalyzed by the FAD-dependent monooxygenase elcE and the multicopper oxidase elcG (PubMed:30809363). ElcG might catalyze the first intermolecular coupling in a regio- and stereo-selective manner via a phenol radical coupling mechanism and the elcE could forge the second C-C bond intramolecularly via a hydride transfer mechanism (PubMed:30809363). The fasciclin domain-containing protein elcF might also play a role duting this step (Probable). The last piece of the puzzle in the biosynthesis of elsinochrome C is the additional annulation by enolate coupling to afford the dihydrobenzo(ghi)perylenequinone system, catalyzed by the FAD-dependent monooxygenase elcH (PubMed:30809363).
  Evidence for the pathway: experimental (PMID:28251756, PMID:30809363)
Member: FAD-dependent monooxygenase elcH, gene elcH, UniProt Q0UI13, EC 1.-.-.-
  Cofactors: FAD
  Function: FAD-dependent monooxygenase; part of the gene cluster that mediates the biosynthesis of elsinochrome C, a perelyenequinone phytotoxin structurally similar to cercosporin (PubMed:28251756, PubMed:30809363). The first step of elsinochrome C biosynthesis is performed by the polyketide synthase elcA which catalyzes the formation of nor-toralactone (PubMed:28251756, PubMed:30809363). The starter unit acyltransferase (SAT) domain of elcA initiates polyketide extension by the selective utilization of acetyl-CoA, which is elongated to the heptaketide in the beta-ketoacyl synthase (KS) domain by successive condensations with six malonyl units introduced by the malonyl acyltransferase (MAT) domain (By similarity). The product template (PT) domain catalyzes C4-C9 and C2-C11 aldol cyclizations and dehydrations to a trihydroxynaphthalene, which is thought to be delivered to the thioesterase (TE) domain for product release (By similarity). The bifunctional enzyme elcB then methylates nor-toralactone to toralactone before conducting an unusual oxidative aromatic ring opening (PubMed:28251756, PubMed:30809363). The next step in perylenequinone biosynthesis is an O-methylation at the nascent OH-6 of the elcB product performed by the O-methyltransferase elcD (PubMed:30809363). The oxidative coupling of the two monomeric naphthol units in perylenequinone biosynthesis is catalyzed by the FAD-dependent monooxygenase elcE and the multicopper oxidase elcG (PubMed:30809363). ElcG might catalyze the first intermolecular coupling in a regio- and stereo-selective manner via a phenol radical coupling mechanism and the elcE could forge the second C-C bond intramolecularly via a hydride transfer mechanism (PubMed:30809363). The fasciclin domain-containing protein elcF might also play a role duting this step (Probable). The last piece of the puzzle in the biosynthesis of elsinochrome C is the additional annulation by enolate coupling to afford the dihydrobenzo(ghi)perylenequinone system, catalyzed by the FAD-dependent monooxygenase elcH (PubMed:30809363).
  Evidence for the pathway: experimental (PMID:30809363)
Member: Non-reducing polyketide synthase ndsA, gene ndsA, UniProt A0A7U2F7E3, EC 2.3.1.-
  Cofactors: pantetheine 4'-phosphate
  Function: Non-reducing polyketide synthase; part of the gene cluster that mediates the biosynthesis of the depsides CJ-20,557 and duricamidepside, alongside two novel dimeric methylene-bridged depsides, nodoraside A and B (PubMed:41122484). The unusual methylene bridge formation requires all 3 enzymes encoded by the nodorasides core biosynthesis cluster, ndsA, ndsB and ndsC (PubMed:41122484). The non-reducing polyketide synthase ndsA produces the depside CJ-20,557 which consists of 3-methylorsellinic acid (3-MOA) and 3,5-dimethylorsellinic acid (DMOA) connected by a depside ester linkage (PubMed:41122484). The nonribosomal peptide synthetase ndsB activates CJ-20,557 and incorporates L-threonine to generate the amide duricamidepside (PubMed:41122484). Methylene bridge formation is initiated by the cytochrome P450 oxygenase ndsC, which hydroxylates the 3-methyl group of the 3-MOA unit in depsides CJ-20,557 or duricamidepside covalently bound to ndsB, yielding a benzyl alcohol. This intermediate undergoes non-enzymatic dehydration to form a reactive ortho-quinone methide (o-QM) intermediate, which then reacts with the aromatic methine ortho to the phenol on another depside molecule, resulting in the formation of the methylene bridge observed in nodoraside A and B (PubMed:41122484).
  Evidence for the pathway: experimental (PMID:41122484)
Member: Nonribosomal peptide synthetase ndsB, gene ndsB, UniProt A0A7U2F7D6, EC 6.3.2.-
  Cofactors: pantetheine 4'-phosphate
  Function: Nonribosomal peptide synthetase; part of the gene cluster that mediates the biosynthesis of the depsides CJ-20,557 and duricamidepside, alongside two novel dimeric methylene-bridged depsides, nodoraside A and B (PubMed:41122484). The unusual methylene bridge formation requires all 3 enzymes encoded by the nodorasides core biosynthesis cluster, ndsA, ndsB and ndsC (PubMed:41122484). The non-reducing polyketide synthase ndsA produces the depside CJ-20,557 which consists of 3-methylorsellinic acid (3-MOA) and 3,5-dimethylorsellinic acid (DMOA) connected by a depside ester linkage (PubMed:41122484). The nonribosomal peptide synthetase ndsB activates CJ-20,557 and incorporates L-threonine to generate the amide duricamidepside (PubMed:41122484). Methylene bridge formation is initiated by the cytochrome P450 oxygenase ndsC, which hydroxylates the 3-methyl group of the 3-MOA unit in depsides CJ-20,557 or duricamidepside covalently bound to ndsB, yielding a benzyl alcohol. This intermediate undergoes non-enzymatic dehydration to form a reactive ortho-quinone methide (o-QM) intermediate, which then reacts with the aromatic methine ortho to the phenol on another depside molecule, resulting in the formation of the methylene bridge observed in nodoraside A and B (PubMed:41122484).
  Evidence for the pathway: experimental (PMID:41122484)
Member: Cytochrome P450 monooxygenase ndsC, gene ndsC, UniProt A0A7U2F852, EC 1.-.-.-
  Cofactors: heme
  Location: Membrane; Single-pass membrane protein
  Function: Cytochrome P450 monooxygenase; part of the gene cluster that mediates the biosynthesis of the depsides CJ-20,557 and duricamidepside, alongside two novel dimeric methylene-bridged depsides, nodoraside A and B (PubMed:41122484). The unusual methylene bridge formation requires all 3 enzymes encoded by the nodorasides core biosynthesis cluster, ndsA, ndsB and ndsC (PubMed:41122484). The non-reducing polyketide synthase ndsA produces the depside CJ-20,557 which consists of 3-methylorsellinic acid (3-MOA) and 3,5-dimethylorsellinic acid (DMOA) connected by a depside ester linkage (PubMed:41122484). The nonribosomal peptide synthetase ndsB activates CJ-20,557 and incorporates L-threonine to generate the amide duricamidepside (PubMed:41122484). Methylene bridge formation is initiated by the cytochrome P450 oxygenase ndsC, which hydroxylates the 3-methyl group of the 3-MOA unit in depsides CJ-20,557 or duricamidepside covalently bound to ndsB, yielding a benzyl alcohol. This intermediate undergoes non-enzymatic dehydration to form a reactive ortho-quinone methide (o-QM) intermediate, which then reacts with the aromatic methine ortho to the phenol on another depside molecule, resulting in the formation of the methylene bridge observed in nodoraside A and B (PubMed:41122484).
  Evidence for the pathway: experimental (PMID:41122484)

Pathway: Secondary metabolite biosynthesis in Parastagonospora nodorum (strain SN15 / ATCC MYA-4574 / FGSC 10173) (Glume blotch fungus) (Phaeosphaeria nodorum).
